Text mining of the figure suggests these Homo sapiens genes: HK2, STAT3, ACLY, GLS, MTOR, SDHC, DEPTOR

Caption: Metabolic Reprogramming and Drug Resistance in Breast Cancer. Metabolic reprogramming drives drug resistance in breast cancer cells. Glycolysis converts glucose into lactate, which is exported by MCTs, creating a barrier that limits drug penetration. Pyruvate enters the TCA cycle in the mitochondria, producing energy molecules like NADH and FADH2 that support cell survival. Amino acid metabolism, particularly involving glutamine and glutamate, supplies crucial intermediates for cellular functions. Lipid metabolism, regulated by the mTOR signaling pathway, influences fatty acid oxidation and maintains energy homeostasis. These metabolic adaptations enable breast cancer cells to withstand therapeutic stress, promoting drug resistance
Paper: Metabolic reprogramming and therapeutic resistance in primary and metastatic breast cancer. Shan Liu, et al. Mol Cancer. 2024;23(NA). PMC11580516, F1
Pathway figure: Metabolic Reprogramming and Drug Resistance in Breast Cancer
